Reaction: C15817 (MNXM737473) = 2 L-cysteine (MNXM738068) + Heme (MNXM78362)
Mass and charge balanced.
Compounds:
- C15817 (MNXM737473; seedM:cpd14553), C40H44FeN6O8S2, charge -2, SMILES CC1=C(C(C)SC[C@H]([NH3+])C(=O)[O-])/C2=C/C3=C(C)C(CCC(=O)[O-])=C4/C=C5\N=C(\C=C6\C(C)=C(C(C)SC[C@H]([NH3+])C(=O)[O-])/C(=C/C1=N2)N6[Fe]N34)C(C)=C5CCC(=O)[O-]
- L-cysteine (MNXM738068; chebi:35235), C3H7NO2S, charge 0, SMILES [NH3+][C@@H](CS)C(=O)[O-]
- Heme (MNXM78362; seedM:cpd00028), C34H30FeN4O4, charge -2, SMILES C=CC1=C(C)C2=N/C1=C\C1=C(C)C(CCC(=O)[O-])=C3/C=C4\N=C(/C=C5/C(C)=C(C=C)/C(=C/2)N5[Fe]N13)C(C)=C4CCC(=O)[O-]

The same reaction in each source database:
- ModelSEED: Heme + 2 L-Cysteine = C15817

Names: Heme C synthase; HEMECS

Source identifiers: ModelSEED rxn10001
MetaNetX MNXR136144
